CRTAM
Organism: Homo sapiens
Protein name: Cytotoxic and regulatory T-cell molecule

Receptors in cell-cell communication lists:
- CADM1 (Cell adhesion molecule 1): listed by Baccin 2019 (via LIANA), CellChatDB v2, CellPhoneDB v5, ConnectomeDB2025, LIANA consensus, NicheNet v1, NicheNet v2, connectomeDB2020; CADM signalling; cell-cell contact; adhesion-adhesion; plasma membrane ligand; predicted; PMID 26694968, 16091383, 30131958
- ILDR2 (Immunoglobulin-like domain-containing receptor 2): listed by Cellinker (via LIANA), NicheNet v2
- MUC15 (Mucin-15): listed by Cellinker (via LIANA), NicheNet v2
- DSC3 (Desmocollin-3): listed by NicheNet v2
- NECTIN2 (Nectin-2): listed by NicheNet v1; predicted
- NTRK3 (NT-3 growth factor receptor): listed by NicheNet v2